Carbamazepine
Danio rerio, Comparative Toxicogenomics Database, MeSH D002220

Carbamazepine results in decreased expression of mRNA:
- ache, aldh6a1, and1, and2, angptl4, atp2a1l, cavin4a, cdnf, ckma, cryba2a, cryba4, crybb1, crybb1l1, crybb1l2, crygmx, dct, epyc, eya2, gch2, igfn1.1, islr2, lim2.3, lim2.4, lin7b, lrrn1, mipb, msrb3, mybpc3, mylpfb, npsn, otpa, pfkma, pgm1, phex, ryr3, tmem229b, uqcrc1, xdh (PMID 23774253)
- gpx1a, mpx, tlr2, TLR4 (PMID 38445754)
- mmp13a.1, uchl1 (PMID 22982570)

Carbamazepine results in increased expression of mRNA:
- cdx4, efemp2a, epd, fgf17, he1.3, mllt3 (PMID 23774253)
- cat, lyz, myd88, rag1, ticam1 (PMID 38445754)
- gstp1.2, hsp70.3 (PMID 22982570)

Carbamazepine affects the expression of mRNA:
- cxcl8a, il1b (PMID 38445754)
- abcc2 (PMID 23774253)

Carbamazepine results in increased expression of protein:
- il1b, lyz (PMID 38445754)

Carbamazepine results in decreased activity of protein:
- ache (PMID 20362660)

Carbamazepine affects the expression of protein:
- cxcl8a (PMID 38445754)

Carbamazepine results in decreased expression of protein:
- TNF (PMID 38445754)

Effects on cell and tissue processes:
- [Carbamazepine affects cellular response to oxidative stress] which affects the abundance of Reactive Oxygen Species, in Liver (PMID 38445754)
- Carbamazepine results in decreased chemosensory behavior (PMID 29499247)
- Carbamazepine results in decreased hatching (PMID 25111975)
- Carbamazepine results in decreased hatching, in Embryo, Nonmammalian (PMID 34990119)
- [Sulfobromophthalein co-treated with Carbamazepine] results in decreased hatching, in Embryo, Nonmammalian (PMID 34990119)
- Carbamazepine results in decreased host-mediated regulation of intestinal microbiota composition, in Digestive System (PMID 38445754)
- Carbamazepine results in decreased liver development, in Liver (PMID 38445754)
- Carbamazepine results in decreased positive regulation of locomotion involved in locomotory behavior (PMID 29499247)
- Carbamazepine results in decreased reproductive behavior (PMID 38445754)
- Carbamazepine affects toll-like receptor signaling pathway, in Liver (PMID 38445754)
